Organism: Shigella dysenteriae serotype 1 (strain Sd197)

Sub-pathway: L-threonine from L-aspartate
Step 4 of 5: Homoserine kinase, gene thrB (SDY_0003), UniProt Q32KB5, EC 2.7.1.39
  L-homoserine + ATP = O-phospho-L-homoserine + ADP + H(+) [RHEA:13985]
  Location: Cytoplasm
  Function: Catalyzes the ATP-dependent phosphorylation of L-homoserine to L-homoserine phosphate.
  Evidence for the pathway: by sequence model

Pathway: L-threonine biosynthesis (amino-acid biosynthesis) in Shigella dysenteriae serotype 1 (strain Sd197).
